Network: Mutation-caused aberrant FUS to FUS-regulated splicing
KEGG network element N01157, Homo sapiens
Type: Variant

## Definition
mRNA(pre) -- FUS* // mRNA

## Steps
1) The mutant FUS* fails to convert mRNA(pre) (RNA) to mRNA (RNA).

## Variants
- 2521v1 (FUS*)  FUS mutation

## Metabolites
- RNA (C00046)
- RNA (C00046)

## Genes
- FUS; FUS RNA binding protein (GeneID 2521)

## Network maps
- Amyotrophic lateral sclerosis (nt06464)

## Pathways
- Amyotrophic lateral sclerosis (hsa05014)

## Diseases
- Amyotrophic lateral sclerosis (ALS) (H00058)

## References
- Shang Y and Huang EJ. Mechanisms of FUS mutations in familial amyotrophic lateral sclerosis. Brain Res 1647:65-78 (2016) doi:10.1016/j.brainres.2016.03.036
- Zhao M et al. RNA-Binding Proteins in Amyotrophic Lateral Sclerosis. Mol Cells 41:818-829 (2018) doi:10.14348/molcells.2018.0243
- Butti Z and Patten SA. RNA Dysregulation in Amyotrophic Lateral Sclerosis. Front Genet 9:712 (2018) doi:10.3389/fgene.2018.00712
